A KEGG ortholog group

## Pathways
* Bacterial secretion system (map03070)
* Yersinia infection (map05135)

## Functional classification
* KEGG Orthology (KO) > Brite Hierarchies > Protein families: signaling and cellular processes > Secretion system
* Secretion system > Type V secretion system > Autotransporter-2 (AT-2) family

The ortholog described above: adhesin YadA
KEGG ortholog K12341
Symbol: yadA

## Cross-references
* COG: COG5295
* TC: 1.B.40.1.1

## References
* Ackermann N et al. Contribution of trimeric autotransporter C-terminal domains of oligomeric coiled-coil adhesin (Oca) family members YadA, UspA1, EibA, and Hia to translocation of the YadA passenger domain and virulence of Yersinia enterocolitica. J Bacteriol 190:5031-43 (2008) doi:10.1128/JB.00161-08
* Eitel J and Dersch P. The YadA protein of Yersinia pseudotuberculosis mediates high-efficiency uptake into human cells under environmental conditions in which invasin is repressed. Infect Immun 70:4880-91 (2002) doi:10.1128/IAI.70.9.4880-4891.2002
